OptFlux repository model PpuMBEL1071: Biomass and maintenance functions
Organism: Pseudomonas putida KT2440
1 reaction.
The model file names no subsystems; reactions are grouped by the subsystem or pathway that their identifiers have in BiGG, VMH, KEGG or MetaCyc, so a group may be only a fragment of its pathway.

reaction | equation | compartment | EC | gene rule | PMID
ATPM: ATP maintenance requirement | ATP → ADP + PI | cell | 3.6.1.15, 3.6.1.3, 3.6.1.5 | - | -